ModelSEED biochemistry: EC 2.4.1 (part 3 of 14)

1594 reactions.

RXN-9012.c.metaexp.CPD-12575 (rxn37392): UDP-glucose + Gypsogenin <=> UDP + gypsogenin-28-beta-D-glucoside. EC 2.4.1.-; dG'0 2.7 +/- 0.7 kcal/mol (eQuilibrator); MetaCyc RXN-9012
RXN-9013.c.metaexp.CPD-12575 (rxn37393): UDP-glucose + gypsogenate <=> UDP + gypsogenate-28-beta-D-glucoside. EC 2.4.1.-; dG'0 3.1 +/- 0.7 kcal/mol (eQuilibrator); MetaCyc RXN-9013
RXN-9014.c.metaexp.CPD-12575 (rxn37394): UDP-glucose + 16-alpha-hydroxygypsogenate <=> UDP + 16-alpha--hydroxygypsogenic acid-28-beta-D-glucoside. EC 2.4.1.-; dG'0 3.1 +/- 0.7 kcal/mol (eQuilibrator); MetaCyc RXN-9014
RXN-9035.c.metaexp.CPD-12575_CPD-9486 (rxn37395): UDP-glucose + 2-beta,3-beta-Dihydroxyolean-12-ene-23,28-dioic acid <=> UDP + 23-Glc-medicagenic acid. EC 2.4.1.-; dG'0 3.1 +/- 0.7 kcal/mol (eQuilibrator); MetaCyc RXN-9035
RXN-9035.c.metaexp.CPD-12575_CPD-9487 (rxn37396): UDP-glucose + 2-beta,3-beta-Dihydroxyolean-12-ene-23,28-dioic acid <=> UDP + H+ + 28-Glc-medicagenic acid. EC 2.4.1.-; dG'0 -1.4 +/- 0.6 kcal/mol (eQuilibrator); MetaCyc RXN-19687, RXN-9035
RXN-9036.c.metaexp.CPD-12575_CPD-9484 (rxn37397): UDP-glucose + (3-beta,4-alpha)-3,23-Dihydroxyolean-12-en-28-oic acid <=> UDP + H+ + 3-Glc-hederagenin. EC 2.4.1.-; dG'0 -1.4 +/- 0.6 kcal/mol (eQuilibrator); MetaCyc RXN-9036
RXN-9036.c.metaexp.CPD-12575_CPD-9488 (rxn37398): UDP-glucose + (3-beta,4-alpha)-3,23-Dihydroxyolean-12-en-28-oic acid <=> UDP + 28-Glc-hederagenin. EC 2.4.1.-; dG'0 2.7 +/- 0.7 kcal/mol (eQuilibrator); MetaCyc RXN-19686, RXN-9036
RXN-9037.c.metaexp.CPD-12575_CPD-9489 (rxn37399): UDP-glucose + Soyasapogenol B <=> UDP + H+ + 3-Glc-soyasapogenol B. EC 2.4.1.-; dG'0 -1.4 +/- 0.6 kcal/mol (eQuilibrator); MetaCyc RXN-19689, RXN-9037
RXN-9037.c.metaexp.CPD-12575_CPD-9490 (rxn37400): UDP-glucose + Soyasapogenol B <=> UDP + H+ + 22-Glc-soyasapogenol B. EC 2.4.1.-; dG'0 -1.4 +/- 0.6 kcal/mol (eQuilibrator); MetaCyc RXN-19688, RXN-9037
RXN-9037.c.metaexp.CPD-12575_CPD-9491 (rxn37401): UDP-glucose + Soyasapogenol B <=> UDP + H+ + 23-Glc-soyasapogenol B. EC 2.4.1.-; dG'0 -3.0 +/- 0.6 kcal/mol (eQuilibrator); MetaCyc RXN-9037
RXN-9038.c.metaexp.CPD-12575_CPD-9492 (rxn37402): UDP-glucose + Soyasapogenol E <=> UDP + H+ + 3-Glc-soyasapogenol E. EC 2.4.1.-; dG'0 -1.4 +/- 0.6 kcal/mol (eQuilibrator); MetaCyc RXN-9038
RXN-9038.c.metaexp.CPD-12575_CPD-9493 (rxn37403): UDP-glucose + Soyasapogenol E <=> UDP + H+ + 23-Glc-soyasapogenol E. EC 2.4.1.-; dG'0 -3.0 +/- 0.6 kcal/mol (eQuilibrator); MetaCyc RXN-19690, RXN-9038
RXN-9372.c.metaexp.CPD-12575 (rxn37411): UDP-glucose + 7-deoxyloganetate <=> UDP + H+ + 7-Deoxyloganate. EC 2.4.1.-, 2.4.1.323; dG'0 -1.4 +/- 0.6 kcal/mol (eQuilibrator); MetaCyc RXN-9372; Rhea 39895, 39896, 39897, 39898
RXN-9437.c.metaexp.CPD-12575 (rxn37420): UDP-glucose + Afrormosin <=> UDP + afrormosin-7-O-glucoside. EC 2.4.1.-; MetaCyc RXN-9437
RXNQT-4397.c.metaexp.CPD-12575 (rxn37544): UDP-glucose + Brassinolide <=> UDP + H+ + brassinolide-23-O-glucoside. EC 2.4.1.-; dG'0 -2.0 +/- 0.6 kcal/mol (eQuilibrator); MetaCyc RXNQT-4397
RXNQT-4398.c.metaexp.CPD-12575 (rxn37545): UDP-glucose + Castasterone <=> UDP + H+ + castasterone-23-O-glucoside. EC 2.4.1.-; dG'0 -2.0 +/- 0.6 kcal/mol (eQuilibrator); MetaCyc RXNQT-4398
RXN-4726.n.araexp.CPD-12575 (rxn37777): UDP-glucose + Dihydrozeatin <=> UDP + H+ + Dihydrozeatin-O-glucoside. EC 2.4.1.-; dG'0 -3.0 +/- 0.6 kcal/mol (eQuilibrator); KEGG R08076; MetaCyc RXN-4726; obsolete duplicate of rxn07865
RXN-4737.n (rxn37779): dihydrozeatin-9-N-glucoside + UDP-GLUCOSE <=> UDP + H+ + dihydrozeatin-9-N-glucoside-O-glucoside. EC 2.4.1.-; dG'0 -3.6 +/- 0.5 kcal/mol (eQuilibrator); MetaCyc RXN-4737; obsolete duplicate of rxn24005
RXN-4737.n.araexp.CPD-12575 (rxn37780): UDP-glucose + dihydrozeatin-9-N-glucoside <=> UDP + H+ + dihydrozeatin-9-N-glucoside-O-glucoside. EC 2.4.1.-; dG'0 -3.0 +/- 0.6 kcal/mol (eQuilibrator); MetaCyc RXN-4737; obsolete duplicate of rxn24006
unnamed reaction (rxn40497): UDP-glucose + Protopanaxatriol <=> UDP + H+ + ginsenoside Rh1. EC 2.4.1.dw; dG'0 -1.4 +/- 0.6 kcal/mol (eQuilibrator); MetaCyc RXN-19705
unnamed reaction (rxn40749): UDP-glucose + 2-Hydroxyflavanones <=> UDP + H+ + 3-C-gluc-tautomer-2-hydroxyflavanones. EC 2.4.1.dc; MetaCyc RXN-18780
unnamed reaction (rxn41026): UDP-D-galacto-1,4-furanose + O-galactofuranose-Mannose2-Glycans <=> UDP + H+ + O-galactofuranose2-Mannose2-Glycans. EC 2.4.1.M27; MetaCyc RXN-18816
unnamed reaction (rxn41114): GDP-mannose + C32-phosphomycoketide <=> GDP + C32 beta-D-mannosyl phosphomycoketide. EC 2.4.1.M6; MetaCyc RXN-17204
unnamed reaction (rxn41204): UDP-glucose + Protopanaxatriol <=> UDP + H+ + Ginsenoside F1. EC 2.4.1.ds; MetaCyc RXN-14979
unnamed reaction (rxn41504): UDP-D-galactopyranose + N-Acetyl-alpha-D-galactosaminyl-diphospho-ditrans,octacis-undecaprenol <=> UDP + H+ + beta-D-Gal-(1->3)-alpha-D-GalNAc-diphospho-ditrans,octacis-undecaprenol. EC 2.4.1.M15; dG'0 -1.5 +/- 0.5 kcal/mol (eQuilibrator); MetaCyc RXN-15659
unnamed reaction (rxn41571): UDP-glucose + (2R,6R,2'R,6'R)-(2,2'-bis(4-hydroxy-3-methyl-2-butenyl)-gamma,gamma-carotene) <=> UDP + H+ + sarcinaxanthin beta-D-glucoside. EC 2.4.1.M35; dG'0 -3.0 +/- 0.6 kcal/mol (eQuilibrator); MetaCyc RXN-19175
unnamed reaction (rxn41641): UDP-glucose + Ginsenoside F1 <=> UDP + H+ + Sanchinoside C1. EC 2.4.1.dv; dG'0 -1.4 +/- 0.6 kcal/mol (eQuilibrator); MetaCyc RXN-19700
unnamed reaction (rxn41720): Chenodiol + UDP-D-galactopyranose <=> UDP + beta-D-galactosyl-chenodeoxycholate. EC 2.4.1.M19; dG'0 2.6 +/- 0.6 kcal/mol (eQuilibrator); MetaCyc RXN-18316
unnamed reaction (rxn41936): 4 GDP-mannose + alpha-D-Man-(1->3)-alpha-D-Man-(1->3)-alpha-D-Man-(1->2)-alpha-D-Man-(1->2)-alpha-D-Man-(1->3)-alpha-D-Man-(1->3)-alpha-Man-(1->3)-alpha-D-GlcNAc-diphospho-ditrans,octacis-undecaprenol <=> 4 GDP + 4 H+ + CPD-20071. EC 2.4.1.dh; MetaCyc RXN-18775; not balanced as written (MI:C:24/H:39/O:20/R:1)
unnamed reaction (rxn42298): ADP-L-glycero-D-manno-heptose + galactosyl-(glucosyl)3-(heptosyl)3-Kdo2-lipid A-bisphosphate <=> ADP + H+ + core oligosaccharide-lipid A (E. coli K-12 core type) (no GlcNAc). EC 2.4.1.M47; MetaCyc RXN0-5127
unnamed reaction (rxn42475): beta-D-Mannosylphosphodecaprenol + AcPIM5 <=> H+ + Decaprenol phosphate + AcPIM6. EC 2.4.1.M21; MetaCyc RXN-18683
unnamed reaction (rxn42496): UDP-N-acetylglucosamine + O-D-MANNOSYL-PROTEIN <=> UDP + H+ + GlcNAc-b2-O-D-mannosyl-Protein. EC 2.4.1.M30; MetaCyc RXN-18948
unnamed reaction (rxn42593): dTDP-rhamnose + 4-hydroxybenzoate methyl ester => H+ + dTDP + 4-O-(alpha-L-rhamnopyranosyl)-hydroxybenzoate methyl ester. EC 2.4.1.M3; dG'0 -20.9 +/- 0.7 kcal/mol (eQuilibrator); MetaCyc RXN-17292
unnamed reaction (rxn42666): Phosphate + 2-(alpha-D-glucopyranosyl)glycerol <=> Glucose-1-phosphate + Glycerol. EC 2.4.1.dr; dG'0 0.2 +/- 0.7 kcal/mol (eQuilibrator); MetaCyc RXN-19624; Rhea 56416, 56417, 56418, 56419
unnamed reaction (rxn42926): UDP-glucose + Protopanaxadiol <=> UDP + H+ + ginsenoside Rh2. EC 2.4.1.dt; dG'0 -1.4 +/- 0.6 kcal/mol (eQuilibrator); MetaCyc RXN-19698
unnamed reaction (rxn42967): GDP-mannose + Phosphatidyl-myo-inositol-Man-6-acyl-Man <=> GDP + H+ + AcPIM3. EC 2.4.1.M20; MetaCyc RXN-18680
unnamed reaction (rxn43022): GDP-beta-L-fucose + CPD-18681 <=> GDP + H+ + CPD-18682. EC 2.4.1.M5; MetaCyc RXN-17279
unnamed reaction (rxn43812): GDP-mannose + Decaprenol phosphate <=> GDP + beta-D-Mannosylphosphodecaprenol. EC 2.4.1.M22; MetaCyc RXN-18684
unnamed reaction (rxn44067): UDP-glucose + ginsenoside F2 <=> UDP + H+ + ginsenoside Rd. EC 2.4.1.du; dG'0 -1.4 +/- 0.6 kcal/mol (eQuilibrator); MetaCyc RXN-19695
unnamed reaction (rxn44636): UDP-6-sulfoquinovose + 1,2-Diacyl-sn-glycerol <=> UDP + H+. EC 2.4.1.M2; MetaCyc RXN-1224; not balanced as written (MI:C:-11/H:-15/O:-12/R:-2/S:-1|CI:1)
unnamed reaction (rxn44860): dTDP-rhamnose + O-methyl-4-O-(2-O-methyl-alpha-L-rhamnopyranosyl)-hydroxybenzoate <=> H+ + dTDP + O-methyl-4-O-[alpha-L-rhamnopyranosyl-(1->3)-2-O-methyl-alpha-L-rhamnopyranosyl]-hydroxybenzoate. EC 2.4.1.M4; dG'0 -4.0 +/- 0.7 kcal/mol (eQuilibrator); MetaCyc RXN-17293
unnamed reaction (rxn45011): UDP-glucose + Hydroxychlorobactene <=> UDP + H+ + Hydroxychlorobactene glucoside. EC 2.4.1.M32; MetaCyc RXN-19139
unnamed reaction (rxn45741): UDP-glucose + 4-hydroxy-2,5-dimethyl-3(2H)-furanone => UDP + H+ + 2,5-dimethyl-4-hydroxy-3(2H)-furanone 6'O-malonyl-beta-D-glucopyranoside. EC 2.4.1.M28; MetaCyc RXN-9577
unnamed reaction (rxn46032): UDP-N-acetylglucosamine + N-acetyl-tunicaminyl-uracil <=> UDP + H+ + GlcNAc-N-acetyl-tunicaminyl-uracil. EC 2.4.1.M16; MetaCyc RXN-18072
unnamed reaction (rxn46039): UDP-glucose + CPD-10414 <=> UDP + H+ + 2R-3R-Flavan-3-O-glucosides. EC 2.4.1.M12; MetaCyc RXN-17698; not balanced as written (MI:H:1/O:1/R:-1)
unnamed reaction (rxn46134): beta-D-Mannosylphosphodecaprenol + AcPIM3 <=> H+ + Decaprenol phosphate + AcPIM4. EC 2.4.1.M24; MetaCyc RXN-18681
unnamed reaction (rxn48005): UDP-glucose + Caryophyllin <=> UDP + H+ + oleanolate 3-O-beta-D-glucoside. EC 2.4.1.dx; dG'0 -1.4 +/- 0.6 kcal/mol (eQuilibrator); MetaCyc RXN-19701; Rhea 58024, 58025, 58026, 58027
unnamed reaction (rxn48443): beta-D-Mannosylphosphodecaprenol + AcPIM4 <=> H+ + Decaprenol phosphate + AcPIM5. EC 2.4.1.M23; MetaCyc RXN-18682
1,4-alpha-D-Glucan:orthophosphate alpha-D-glucosyltransferase (rxn06049): Phosphate => Glucose-1-phosphate. EC 2.4.1.1, 2.4.1.30, 2.4.1.333, 2.4.1.97; dG'0 -63.3 +/- 1.5 kcal/mol (dGPredictor); KEGG R01821, R02888, R03116; MetaCyc RXN-14353, RXN-1826; Rhea 16041, 16042, 16043, 16044, 23024, 23025; also called (1->4)-alpha-D-glucan:phosphate alpha-D-glucosyltransferase; 1,3-beta-D-Oligoglucan:orthophosphate alpha-D-glucosyltransferase; 1,4-alpha-D-glucan:phosphate alpha-D-glucosyltransferase; 1,4-alpha-glucan phosphorylase; not balanced as written (MI:C:6/H:10/O:5)
1,4-alpha-D-Glucan:orthophosphate alpha-D-glucosyltransferase (rxn06096): Phosphate + Starch <=> Glucose-1-phosphate + Amylose. EC 2.4.1.1; KEGG R02111; also called R_1_4_alpha_D_Glucan_orthophosphate_alpha_D_glucosyltransferase
glycogen phosphorylase (rxn08611): Phosphate + branching glycogen <=> Glucose-1-phosphate. EC 2.4.1.1; not balanced as written (MI:C:-24/H:-42/O:-21)
glycogen phosphorylase (rxn10363): Phosphate + branching glycogen <=> Glucose-1-phosphate + glycogen(n-1)branch. EC 2.4.1.1
glycogen phosphorylase (rxn13299): Glucose-1-phosphate => Phosphate + Glycogen. EC 2.4.1.1; BiGG GLCP, GLCP2; also called phosphorylase; not balanced as written (MI:C:-18/H:-32/O:-16)
1,4-alpha-D-glucan:phosphate alpha-D-glucosyltransferase (rxn15563): Phosphate + Amylose <=> Glucose-1-phosphate. EC 2.4.1.1; KEGG R06050; also called glucan phosphorylase, putative; not balanced as written (MI:R:-2)
R06185 (rxn15594): Phosphate + Dextrin <=> Glucose-1-phosphate + Amylose. EC 2.4.1.1; KEGG R06185
glycogen phosphorylase (rxn19864): Phosphate + Glycogens <=> Glucose-1-phosphate + CPD0-971. EC 2.4.1.1; MetaCyc GLYCOPHOSPHORYL-RXN; not balanced as written (MI:C:-42/H:-68/O:-35/R:-2)
glycogen phosphorylase (rxn19869): Phosphate + Glycogens <=> Glucose-1-phosphate + Maltotetraose. EC 2.4.1.1; MetaCyc GLYMALTOPHOSPHORYL-RXN; not balanced as written (MI:C:-174/H:-288/O:-145/R:-2)
amylophosphorylase (rxn22861): Phosphate => Glucose-1-phosphate. EC 2.4.1.1, 2.4.1.30, 2.4.1.333, 2.4.1.97; dG'0 -63.3 +/- 1.5 kcal/mol (dGPredictor); KEGG R01821, R02888, R03116; MetaCyc RXN-14353, RXN-1826; Rhea 16041, 16042, 16043, 16044, 23024, 23025; also called (1->4)-alpha-D-glucan:phosphate alpha-D-glucosyltransferase; 1,3-beta-D-Oligoglucan:orthophosphate alpha-D-glucosyltransferase; 1,4-alpha-D-Glucan:orthophosphate alpha-D-glucosyltransferase; 1,4-alpha-D-glucan:phosphate alpha-D-glucosyltransferase; not balanced as written (MI:C:6/H:10/O:5); obsolete duplicate of rxn06049
maltodextrin phosphorylase (rxn25316): Phosphate + CPD0-1027 <=> Glucose-1-phosphate. EC 2.4.1.1; MetaCyc RXN-9025; not balanced as written (MI:C:-54/H:-90/O:-46/R:-2)
maltodextrin phosphorylase (rxn26127): Phosphate + Maltotetraose <=> Glucose-1-phosphate + Amylotriose. EC 2.4.1.1; dG'0 0.7 +/- 0.5 kcal/mol (eQuilibrator); MetaCyc RXN0-5182
glycogen phosphorylase (rxn27912): Phosphate + Glycogens <=> Glucose-1-phosphate + CPD0-971. EC 2.4.1.1; MetaCyc GLYCOPHOSPHORYL-RXN; not balanced as written (MI:C:-42/H:-68/O:-35/R:-2); obsolete duplicate of rxn19864
glycogen phosphorylase (rxn27913): Phosphate + Glycogens <=> Glucose-1-phosphate + Maltotetraose. EC 2.4.1.1; MetaCyc GLYMALTOPHOSPHORYL-RXN; not balanced as written (MI:C:-174/H:-288/O:-145/R:-2); obsolete duplicate of rxn19869
MALDEXPHOSPHORYL-RXN.c (rxn27981): Phosphate + Maltotetraose <=> Glucose-1-phosphate + CPD-1790. EC 2.4.1.1; not balanced as written (CPDFORMERROR)
starch phosphorylase (rxn28262): Phosphate + Long-linear-glucans <=> Glucose-1-phosphate. EC 2.4.1.1; also called 1,4-a-D-glucan:phosphate a-D-glucosyltransferase; a-glucan phosphorylase; not balanced as written (CPDFORMERROR)
maltodextrin phosphorylase (rxn28670): Phosphate + Maltotetraose <=> Glucose-1-phosphate + Amylotriose. EC 2.4.1.1; dG'0 0.7 +/- 0.5 kcal/mol (eQuilibrator); MetaCyc RXN0-5182; obsolete duplicate of rxn26127, rxn33137
glucan phosphorylase, putative (rxn31230): Phosphate + Amylose <=> Glucose-1-phosphate. EC 2.4.1.1; KEGG R06050; also called 1,4-alpha-D-glucan:phosphate alpha-D-glucosyltransferase; not balanced as written (MI:R:-2); obsolete duplicate of rxn15563
R_1_4_alpha_D_Glucan_orthophosphate_alpha_D_glucosyltransferase (rxn31426): Glucose-1-phosphate + Amylose <=> Phosphate + Starch. EC 2.4.1.1; KEGG R02111; also called 1,4-alpha-D-Glucan:orthophosphate alpha-D-glucosyltransferase; obsolete duplicate of rxn06096
RXN0-5182 (rxn33137): Phosphate + Maltotetraose <=> Glucose-1-phosphate + Amylotriose. EC 2.4.1.1; dG'0 0.7 +/- 0.5 kcal/mol (eQuilibrator); MetaCyc RXN0-5182; also called maltodextrin phosphorylase; obsolete duplicate of rxn26127, rxn28670
phosphorylase (rxn34221): Glucose-1-phosphate => Phosphate + Glycogen. EC 2.4.1.1; BiGG GLCP, GLCP2; also called glycogen phosphorylase; not balanced as written (MI:C:-18/H:-32/O:-16); obsolete duplicate of rxn13299
maltodextrin phosphorylase (rxn38470): Phosphate + CPD0-1027 <=> Glucose-1-phosphate. EC 2.4.1.1; MetaCyc RXN-9025; not balanced as written (MI:C:-54/H:-90/O:-46/R:-2); obsolete duplicate of rxn25316
1,4-alpha-D-glucan:1,6-alpha-D-glucan 6-alpha-D-glucosyltransferase (rxn15593): Amylose <=> Dextran. EC 2.4.1.2; KEGG R06184; not balanced as written (MI:C:6/H:10/O:5)
sucrose:1,4-alpha-D-glucan 4-alpha-D-glucosyltransferase (rxn15565): Sucrose <=> D-Fructose + Amylose. EC 2.4.1.4; KEGG R06052; not balanced as written (MI:R:2)
sucrose:phosphate alpha-D-glucosyltransferase (rxn00577): Phosphate + Sucrose <=> D-Fructose + Glucose-1-phosphate. EC 2.4.1.7; dG'0 -1.8 +/- 0.2 kcal/mol (openTECR); KEGG R00803, R06034; Rhea 24048, 24049, 24050, 24051; also called Sucrose:orthophosphate alpha-D-glucosyltransferase
sucrose:phosphate alpha-D-glucosyltransferase (rxn07013): Phosphate => D-Fructose + Glucose-1-phosphate. EC 2.4.1.7; dG'0 -164.3 +/- 1.6 kcal/mol (dGPredictor); not balanced as written (MI:C:12/H:22/O:11)
disaccharide glucosyltransferase (rxn27255): Phosphate + Sucrose <=> Glucose-1-phosphate + beta-D-Fructose. EC 2.4.1.7; dG'0 -1.8 +/- 0.2 kcal/mol (openTECR); MetaCyc SUCROSE-PHOSPHORYLASE-RXN; also called sucrose glucosyltransferase; sucrose phosphorylase; sucrose:phosphate alpha-D-glucosyltransferase
Maltose:phosphate 1-beta-D-glucosyltransferase (rxn01132): Phosphate + Maltose <=> D-Glucose + beta-D-Glucose 1-phosphate. EC 2.4.1.8; dG'0 0.9 +/- 0.1 kcal/mol (openTECR); KEGG R01555, R06040; MetaCyc MALTOSE-PHOSPHORYLASE-RXN; BiGG MPL; Rhea 21116, 21117, 21118, 21119; also called Maltose:orthophosphate 1-beta-D-glucosyltransferase; maltosephosphorylase
Maltodextrin glucosidase (maltotriose) (rxn05746): H2O + Amylotriose => D-Glucose + Maltose. EC 2.4.1.8, 3.2.1.20; dG'0 -4.5 +/- 1.7 kcal/mol (dGPredictor); KEGG R01555, R06040; MetaCyc MALTOSE-PHOSPHORYLASE-RXN, RXN0-5183; BiGG MLTG1, MPL; also called Maltose:orthophosphate 1-beta-D-glucosyltransferase; Maltose:phosphate 1-beta-D-glucosyltransferase; maltose:phosphate 1-beta-D-glucosyltransferase; maltosephosphorylase
lycopene hydro-lyase (1-hydroxy-1,2-dihydrolycopene-forming) (rxn07347): H2O + gamma-Carotene <=> 1'-Hydroxy-gamma-carotene. EC 2.4.1.8, 3.2.1.20, 4.2.1.131; dG'0 -1.6 +/- 0.5 kcal/mol (eQuilibrator); KEGG R01555, R06040, R07516; MetaCyc MALTOSE-PHOSPHORYLASE-RXN, RXN-16055, RXN0-5183; BiGG MLTG1, MPL; also called Maltodextrin glucosidase (maltotriose); Maltose:orthophosphate 1-beta-D-glucosyltransferase; Maltose:phosphate 1-beta-D-glucosyltransferase; maltose:phosphate 1-beta-D-glucosyltransferase
Maltose:phosphate 1-beta-D-glucosyltransferase (rxn15222): Phosphate + Maltose <=> beta-D-Glucose 1-phosphate + alpha-D-Glucose. EC 2.4.1.8; dG'0 0.9 +/- 0.1 kcal/mol (openTECR); KEGG R01555, R06040
maltose:phosphate 1-beta-D-glucosyltransferase (rxn15560): Phosphate + Maltose <=> beta-D-Glucose 1-phosphate + alpha-D-Glucose. EC 2.4.1.8; dG'0 0.9 +/- 0.1 kcal/mol (openTECR); KEGG R01555, R06040; obsolete duplicate of rxn15222
maltose:phosphate 1-beta-D-glucosyltransferase (rxn20166): Phosphate + Maltose <=> beta-D-Glucose + beta-D-Glucose 1-phosphate. EC 2.4.1.8; dG'0 0.9 +/- 0.1 kcal/mol (openTECR); MetaCyc MALTOSE-PHOSPHORYLASE-RXN; also called maltose phosphorylase
Sucrose:2,1-beta-D-fructan 1-beta-D-fructosyltransferase (rxn06618): D-Glucose => Sucrose. EC 2.4.1.9; dG'0 -61.1 +/- 1.6 kcal/mol (dGPredictor); KEGG R04194, R05140; Rhea 15745, 15746, 15747, 15748; also called Sucrose:2,6-beta-D-fructan 6-beta-D-fructosyltransferase; not balanced as written (MI:C:-6/H:-10/O:-5)
Sucrose:2,1-beta-D-fructan 1-beta-D-fructosyltransferase (rxn15453): alpha-D-Glucose => Sucrose. EC 2.4.1.9; KEGG R04194; not balanced as written (MI:C:-6/H:-10/O:-5)
unnamed reaction (rxn41916): Glucose => Sucrose. EC 2.4.1.9; not balanced as written (MI:C:-6/H:-10/O:-5)
Sucrose:2,1-beta-D-fructan 1-beta-D-fructosyltransferase (rxn15452): beta-D-Glucose => Sucrose. EC 2.4.1.10, 2.4.1.9; KEGG R04194; MetaCyc INULOSUCRASE-RXN; also called beta-2,6-fructan:D-glucose 1-fructosyltransferase; beta-2,6-fructosyltransferase; levansucrase; sucrose 6-fructosyltransferase; not balanced as written (MI:C:-6/H:-10/O:-5)
RXN-9068.c (rxn20032): Sucrose + Levan n <=> beta-D-Glucose + 6,6-kestotetraose. EC 2.4.1.10; MetaCyc RXN-9068; Rhea 33779, 33780, 33781, 33782
sucrose:2,6-beta-D-fructan 6-beta-D-fructosyltransferase (rxn20033): beta-D-Glucose => Sucrose. EC 2.4.1.10, 2.4.1.9; KEGG R04194; MetaCyc INULOSUCRASE-RXN; also called Sucrose:2,1-beta-D-fructan 1-beta-D-fructosyltransferase; beta-2,6-fructan:D-glucose 1-fructosyltransferase; beta-2,6-fructosyltransferase; levansucrase; not balanced as written (MI:C:-6/H:-10/O:-5); obsolete duplicate of rxn15452
RXN-9068.e (rxn20035): Sucrose + Levan n <=> beta-D-Glucose + 6,6-kestotetraose. EC 2.4.1.10; MetaCyc RXN-9068; Rhea 33779, 33780, 33781, 33782; obsolete duplicate of rxn20032
RXN-1803.c (rxn23736): 2 Sucrose <=> beta-D-Glucose + Levan n. EC 2.4.1.10; MetaCyc RXN-1803; Rhea 33251, 33252, 33253, 33254
RXN-1803.e (rxn23737): 2 Sucrose <=> beta-D-Glucose + Levan n. EC 2.4.1.10; MetaCyc RXN-1803; Rhea 33251, 33252, 33253, 33254; obsolete duplicate of rxn23736, rxn23738
RXN-1803.v (rxn23738): 2 Sucrose <=> beta-D-Glucose + Levan n. EC 2.4.1.10; MetaCyc RXN-1803; Rhea 33251, 33252, 33253, 33254; obsolete duplicate of rxn23736, rxn23737
RXN-1804.c (rxn23739): Sucrose + 1F-beta-D-Fructosylsucrose <=> beta-D-Glucose + 1,6-kestotetraose. EC 2.4.1.10; MetaCyc RXN-1804; Rhea 33783, 33784, 33785, 33786
RXN-1804.e (rxn23740): Sucrose + 1F-beta-D-Fructosylsucrose <=> beta-D-Glucose + 1,6-kestotetraose. EC 2.4.1.10; MetaCyc RXN-1804; Rhea 33783, 33784, 33785, 33786; obsolete duplicate of rxn23739, rxn23741
RXN-1804.v (rxn23741): Sucrose + 1F-beta-D-Fructosylsucrose <=> beta-D-Glucose + 1,6-kestotetraose. EC 2.4.1.10; MetaCyc RXN-1804; Rhea 33783, 33784, 33785, 33786; obsolete duplicate of rxn23739, rxn23740
unnamed reaction (rxn41063): 2 Sucrose <=> D-Glucose + Levan n. EC 2.4.1.10; MetaCyc RXN-1803
UDP-glucose:glycogen 4-alpha-D-glucosyltransferase (rxn05800): UDP => UDP-glucose. EC 2.4.1.11, 2.4.1.12, 2.4.1.168, 2.4.1.183, 2.4.1.34; dG'0 -59.7 +/- 1.6 kcal/mol (dGPredictor); KEGG R00292, R02889, R03118, R03996; Rhea 18549, 18550, 18551, 18552, 19929, 19930; also called UDPglucose:1,3-beta-D-glucan 3-beta-D-glucosyltransferase; UDPglucose:1,4-beta-D-glucan 4-beta-D-glucosyltransferase; UDPglucose:alpha-D-(1,3)-glucan 3-alpha-D-glucosyltransferase; not balanced as written (MI:C:-6/H:-11/O:-5|CI:-1)
glycogen (starch) synthase (rxn09397): UDP-glucose <=> UDP + Amylose. EC 2.4.1.11; KEGG R06051; BiGG GLYGS; also called UDP-glucose:glycogen 4-alpha-D-glucosyltransferase; not balanced as written (MI:H:-1/R:2|CI:-1)
UDP-glucose:glycogen 4-alpha-D-glucosyltransferase (rxn15564): UDP-glucose <=> UDP + Amylose. EC 2.4.1.11; KEGG R06051; BiGG GLYGS; also called glycogen (starch) synthase; not balanced as written (MI:H:-1/R:2|CI:-1); obsolete duplicate of rxn09397
UDP-glycogen synthase (rxn17379): UDP => UDP-GLUCOSE. EC 2.4.1.11, 2.4.1.12, 2.4.1.168, 2.4.1.34; dG'0 -60.5 +/- 1.8 kcal/mol (dGPredictor); also called Glycogen (starch) synthase; UDP-glucose-glycogen glucosyltransferase; UDP-glucose:glycogen 4-alpha-D-glucosyltransferase; UDP-glucose:xyloglucan 1,4-beta-D-glucosyltransferase; not balanced as written (MI:C:-6/H:-11/O:-5|CI:-1)
uridine diphosphoglucose-xyloglucan 4beta-glucosyltransferase (rxn22886): UDP => UDP-GLUCOSE. EC 2.4.1.11, 2.4.1.12, 2.4.1.168, 2.4.1.34; dG'0 -60.5 +/- 1.8 kcal/mol (dGPredictor); also called Glycogen (starch) synthase; UDP-glucose-glycogen glucosyltransferase; UDP-glucose:glycogen 4-alpha-D-glucosyltransferase; UDP-glucose:xyloglucan 1,4-beta-D-glucosyltransferase; not balanced as written (MI:C:-6/H:-11/O:-5|CI:-1); obsolete duplicate of rxn17379, rxn27510, rxn37905, rxn38062
Glycogen (starch) synthase (rxn27510): UDP => UDP-GLUCOSE. EC 2.4.1.11, 2.4.1.12, 2.4.1.168, 2.4.1.34; dG'0 -60.5 +/- 1.8 kcal/mol (dGPredictor); also called UDP-glucose-glycogen glucosyltransferase; UDP-glucose:glycogen 4-alpha-D-glucosyltransferase; UDP-glucose:xyloglucan 1,4-beta-D-glucosyltransferase; UDP-glucose:xyloglucan 4-beta-D-glucosyltransferase; not balanced as written (MI:C:-6/H:-11/O:-5|CI:-1); obsolete duplicate of rxn17379, rxn22886, rxn37905, rxn38062
13-BETA-GLUCAN-SYNTHASE-RXN.e (rxn37905): UDP => UDP-GLUCOSE. EC 2.4.1.11, 2.4.1.12, 2.4.1.168, 2.4.1.34; dG'0 -60.5 +/- 1.8 kcal/mol (dGPredictor); also called Glycogen (starch) synthase; UDP-glucose-glycogen glucosyltransferase; UDP-glucose:glycogen 4-alpha-D-glucosyltransferase; UDP-glucose:xyloglucan 1,4-beta-D-glucosyltransferase; not balanced as written (MI:C:-6/H:-11/O:-5|CI:-1); obsolete duplicate of rxn17379, rxn22886, rxn27510, rxn38062
CELLULOSE-SYNTHASE-UDP-FORMING-RXN.w (rxn38062): UDP => UDP-GLUCOSE. EC 2.4.1.11, 2.4.1.12, 2.4.1.168, 2.4.1.34; dG'0 -60.5 +/- 1.8 kcal/mol (dGPredictor); also called Glycogen (starch) synthase; UDP-glucose-glycogen glucosyltransferase; UDP-glucose:glycogen 4-alpha-D-glucosyltransferase; UDP-glucose:xyloglucan 1,4-beta-D-glucosyltransferase; not balanced as written (MI:C:-6/H:-11/O:-5|CI:-1); obsolete duplicate of rxn17379, rxn22886, rxn27510, rxn37905
UDP-glucose:1,4-beta-D-glucan 4-beta-D-glucosyltransferase (rxn15557): UDP-glucose <=> UDP + Cellulose. EC 2.4.1.12; KEGG R06023; BiGG CELLSYN; also called Cellulose synthase; Cellulose synthase (UDP-forming); not balanced as written (MI:H:-1/R:2|CI:-1)
Cellulose synthase (UDP-forming) (rxn31835): UDP-glucose <=> UDP + Cellulose. EC 2.4.1.12; KEGG R06023; BiGG CELLSYN; also called Cellulose synthase; UDP-glucose:1,4-beta-D-glucan 4-beta-D-glucosyltransferase; not balanced as written (MI:H:-1/R:2|CI:-1); obsolete duplicate of rxn15557, rxn31840
Cellulose synthase (UDP-forming) (rxn31840): UDP-glucose <=> UDP + Cellulose. EC 2.4.1.12; KEGG R06023; BiGG CELLSYN; also called Cellulose synthase; UDP-glucose:1,4-beta-D-glucan 4-beta-D-glucosyltransferase; not balanced as written (MI:H:-1/R:2|CI:-1); obsolete duplicate of rxn15557, rxn31835
UDP-glucose:D-fructose 2-alpha-D-glucosyltransferase (rxn00579): UDP-glucose + D-Fructose <=> UDP + H+ + Sucrose. EC 2.4.1.13; dG'0 -1.0 +/- 1.1 kcal/mol (openTECR); KEGG R00806, R06036; Rhea 55092, 55093, 55094, 55095; also called SUCROSE-SYNTHASE-RXN; Sucrose synthase; UDPglucose:D-fructose 2-alpha-D-glucosyltransferase
NDP-glucose:D-fructose 2-alpha-D-glucosyltransferase (rxn07221): D-Fructose + NDP-glucose <=> Sucrose + NDP. EC 2.4.1.13; KEGG R07256; Rhea 16241, 16242, 16243, 16244
ADP-glucose:D-fructose 2-alpha-D-glucosyltransferase (rxn14104): ADP + H+ + Sucrose <=> D-Fructose + ADPglucose. EC 2.4.1.13; dG'0 0.3 +/- 0.0 kcal/mol (openTECR); KEGG R08676; Rhea 55080, 55081, 55082, 55083
sucrose-UDP glucosyltransferase (rxn24137): D-Fructose + NDP-glucoses <=> Sucrose + Nucleoside-Diphosphates. EC 2.4.1.13; MetaCyc RXN-6222; also called NDP-glucose:D-fructose 2-alpha-D-glucosyltransferase; UDPglucose-fructose glucosyltransferase; sucrose synthase; sucrose synthetase
UDP-glucose-fructose glucosyltransferase (rxn27256): UDP-GLUCOSE + beta-D-Fructose <=> UDP + H+ + Sucrose. EC 2.4.1.13; dG'0 -1.0 +/- 1.1 kcal/mol (openTECR); MetaCyc SUCROSE-SYNTHASE-RXN; also called Sucrose synthase; Sucrose-UDP glucosyltransferase
RXN-6222.d (rxn28319): D-Fructose + NDP-glucoses <=> Sucrose + Nucleoside-Diphosphates. EC 2.4.1.13; MetaCyc RXN-6222; also called NDP-glucose:D-fructose 2-alpha-D-glucosyltransferase; UDPglucose-fructose glucosyltransferase; sucrose synthase; sucrose synthetase; obsolete duplicate of rxn24137
UDP-glucose-fructose glucosyltransferase (rxn29003): UDP-GLUCOSE + beta-D-Fructose <=> UDP + H+ + Sucrose. EC 2.4.1.13; dG'0 -1.0 +/- 1.1 kcal/mol (openTECR); MetaCyc SUCROSE-SYNTHASE-RXN; also called Sucrose synthase; Sucrose-UDP glucosyltransferase; obsolete duplicate of rxn27256
SUCROSE-SYNTHASE-RXN (rxn31084): UDP-glucose + D-Fructose <=> UDP + H+ + Sucrose. EC 2.4.1.13; dG'0 -1.0 +/- 1.1 kcal/mol (openTECR); KEGG R00806, R06036; Rhea 55092, 55093, 55094, 55095; also called Sucrose synthase; UDP-glucose:D-fructose 2-alpha-D-glucosyltransferase; UDPglucose:D-fructose 2-alpha-D-glucosyltransferase; obsolete duplicate of rxn00579, rxn33446
Sucrose synthase (rxn33446): UDP-glucose + D-Fructose <=> UDP + H+ + Sucrose. EC 2.4.1.13; dG'0 -1.0 +/- 1.1 kcal/mol (openTECR); KEGG R00806, R06036; Rhea 55092, 55093, 55094, 55095; also called SUCROSE-SYNTHASE-RXN; UDP-glucose:D-fructose 2-alpha-D-glucosyltransferase; UDPglucose:D-fructose 2-alpha-D-glucosyltransferase; obsolete duplicate of rxn00579, rxn31084
sucrose-UDP glucosyltransferase (rxn37263): ADPglucose + beta-D-Fructose <=> ADP + H+ + Sucrose. EC 2.4.1.13; dG'0 -0.3 +/- 0.0 kcal/mol (openTECR); MetaCyc RXN-6222; also called NDP-glucose:D-fructose 2-alpha-D-glucosyltransferase; UDPglucose-fructose glucosyltransferase; sucrose synthase; sucrose synthetase
sucrose-UDP glucosyltransferase (rxn37264): ADPglucose + beta-D-fructopyranose <=> ADP + H+ + Sucrose. EC 2.4.1.13; dG'0 3.5 +/- 0.6 kcal/mol (eQuilibrator); MetaCyc RXN-6222; also called NDP-glucose:D-fructose 2-alpha-D-glucosyltransferase; UDPglucose-fructose glucosyltransferase; sucrose synthase; sucrose synthetase
sucrose-UDP glucosyltransferase (rxn37265): CDP-glucose + beta-D-Fructose <=> H+ + Sucrose + CDP. EC 2.4.1.13; MetaCyc RXN-6222; also called NDP-glucose:D-fructose 2-alpha-D-glucosyltransferase; UDPglucose-fructose glucosyltransferase; sucrose synthase; sucrose synthetase
sucrose-UDP glucosyltransferase (rxn37266): UDP-glucose + beta-D-Fructose <=> UDP + H+ + Sucrose. EC 2.4.1.13; dG'0 -1.0 +/- 1.1 kcal/mol (openTECR); MetaCyc RXN-6222, SUCROSE-SYNTHASE-RXN; also called NDP-glucose:D-fructose 2-alpha-D-glucosyltransferase; Sucrose synthase; UDP-glucose-fructose glucosyltransferase; UDPglucose-fructose glucosyltransferase
sucrose-UDP glucosyltransferase (rxn37267): GDP-glucose + beta-D-Fructose <=> GDP + H+ + Sucrose. EC 2.4.1.13; MetaCyc RXN-6222; also called NDP-glucose:D-fructose 2-alpha-D-glucosyltransferase; UDPglucose-fructose glucosyltransferase; sucrose synthase; sucrose synthetase
sucrose-UDP glucosyltransferase (rxn37268): CDP-glucose + beta-D-fructopyranose <=> H+ + Sucrose + CDP. EC 2.4.1.13; MetaCyc RXN-6222; also called NDP-glucose:D-fructose 2-alpha-D-glucosyltransferase; UDPglucose-fructose glucosyltransferase; sucrose synthase; sucrose synthetase
sucrose-UDP glucosyltransferase (rxn37269): UDP-glucose + beta-D-fructopyranose <=> UDP + H+ + Sucrose. EC 2.4.1.13; dG'0 1.9 +/- 0.5 kcal/mol (eQuilibrator); MetaCyc RXN-6222; also called NDP-glucose:D-fructose 2-alpha-D-glucosyltransferase; UDPglucose-fructose glucosyltransferase; sucrose synthase; sucrose synthetase
sucrose-UDP glucosyltransferase (rxn37270): GDP-glucose + beta-D-fructopyranose <=> GDP + H+ + Sucrose. EC 2.4.1.13; MetaCyc RXN-6222; also called NDP-glucose:D-fructose 2-alpha-D-glucosyltransferase; UDPglucose-fructose glucosyltransferase; sucrose synthase; sucrose synthetase
UDP-glucose-fructose glucosyltransferase (rxn37645): UDP-glucose + beta-D-Fructose <=> UDP + H+ + Sucrose. EC 2.4.1.13; dG'0 -1.0 +/- 1.1 kcal/mol (openTECR); MetaCyc RXN-6222, SUCROSE-SYNTHASE-RXN; also called NDP-glucose:D-fructose 2-alpha-D-glucosyltransferase; Sucrose synthase; Sucrose-UDP glucosyltransferase; UDPglucose-fructose glucosyltransferase; obsolete duplicate of rxn37266
RXN-6222.d.araexp.ADP_ADP-D-GLUCOSE_BETA-D-FRUCTOSE (rxn37781): ADPglucose + beta-D-Fructose <=> ADP + H+ + Sucrose. EC 2.4.1.13; dG'0 -0.3 +/- 0.0 kcal/mol (openTECR); MetaCyc RXN-6222; also called NDP-glucose:D-fructose 2-alpha-D-glucosyltransferase; UDPglucose-fructose glucosyltransferase; sucrose synthase; sucrose synthetase; obsolete duplicate of rxn37263
RXN-6222.d.araexp.BETA-D-FRUCTOSE_GDP_GDP-D-GLUCOSE (rxn37782): GDP-glucose + beta-D-Fructose <=> GDP + H+ + Sucrose. EC 2.4.1.13; MetaCyc RXN-6222; also called NDP-glucose:D-fructose 2-alpha-D-glucosyltransferase; UDPglucose-fructose glucosyltransferase; sucrose synthase; sucrose synthetase; obsolete duplicate of rxn37267
UDP-glucose:D-fructose-6-phosphate 2-alpha-D-glucosyltransferase (rxn00553): UDP-glucose + D-fructose-6-phosphate <=> UDP + H+ + 6-Phosphosucrose. EC 2.4.1.14; dG'0 -1.6 +/- 1.5 kcal/mol (dGPredictor); KEGG R00766, R06073; also called UDPglucose:D-fructose-6-phosphate 2-alpha-D-glucosyltransferase
UDP-glucose:D-fructose-6-phosphate 2-alpha-D-glucosyltransferase (rxn15062): UDP-glucose + beta-D-Fructose 6-phosphate <=> UDP + H+ + 6-Phosphosucrose. EC 2.4.1.14; dG'0 1.1 +/- 0.7 kcal/mol (eQuilibrator); KEGG R00766, R06073; MetaCyc SUCROSE-PHOSPHATE-SYNTHASE-RXN; Rhea 22172, 22173, 22174, 22175; also called SPS; UDP-glucose-fructose-phosphate glucosyltransferase; sucrose 6-phosphate synthase; sucrose phosphate synthase
uridine diphosphoglucose-fructose phosphate glucosyltransferase (rxn27254): beta-D-Fructose 6-phosphate + UDP-GLUCOSE <=> UDP + H+ + 6-Phosphosucrose. EC 2.4.1.14; dG'0 0.5 +/- 0.5 kcal/mol (eQuilibrator); MetaCyc SUCROSE-PHOSPHATE-SYNTHASE-RXN; also called SPS; UDP-glucose-fructose-phosphate glucosyltransferase; UDP-glucose:D-fructose-6-phosphate 2-alpha-D-glucosyltransferase; sucrose 6-phosphate synthase
UDP-glucose:D-glucose-6-phosphate 1-alpha-D-glucosyltransferase (rxn00605): UDP-glucose + D-glucose-6-phosphate <=> UDP + H+ + Trehalose 6-phosphate. EC 2.4.1.15; dG'0 -2.3 +/- 0.0 kcal/mol (openTECR); KEGG R00836, R06043; MetaCyc TREHALOSE6PSYN-RXN; BiGG TPS1, TPS3, TRE6PS, TSL1; Rhea 18889, 18890, 18891, 18892; also called alpha,alpha-trehalose-phosphate synthase (UDP-forming)
UDP-glucose:D-glucose-6-phosphate 1-alpha-D-glucosyltransferase (rxn12303): UDP-glucose + beta-D-Glucose 6-phosphate <=> UDP + H+ + Trehalose 6-phosphate. EC 2.4.1.15; dG'0 -2.3 +/- 0.0 kcal/mol (openTECR); KEGG R06043; also called alpha,alpha-trehalose-phosphate synthase (udp-forming)
UDPglucose:D-glucose-6-phosphate 1-alpha-D-glucosyltransferase (rxn15362): UDP-glucose + alpha-D-Glucose 6-phosphate <=> UDP + H+ + Trehalose 6-phosphate. EC 2.4.1.15; dG'0 -2.3 +/- 0.0 kcal/mol (openTECR); KEGG R02737, R06226; MetaCyc TREHALOSE6PSYN-RXN; also called Transglucosylase; Trehalose-6-phosphate synthase; Trehalose-6-phosphate synthetase; Trehalose-phosphate synthase
alpha,alpha-trehalose phosphate synthase (UDP-forming) (rxn27383): alpha-D-Glucose 6-phosphate + UDP-GLUCOSE <=> UDP + H+ + Trehalose 6-phosphate. EC 2.4.1.15; dG'0 -2.3 +/- 0.0 kcal/mol (openTECR); MetaCyc TREHALOSE6PSYN-RXN; also called Transglucosylase; Trehalose-6-phosphate synthase; Trehalose-6-phosphate synthetase; Trehalose-phosphate synthase